Probable ATP-dependent RNA helicase DDX53 (gene DDX53, UniProt Q86TM3, HMDBP11684, locus Xp22.11); also called Cancer-associated gene protein, Cancer/testis antigen 26, DEAD box protein 53, DEAD box protein CAGE, CT26

Organism: Homo sapiens
EC: 3.6.4.13

Associated metabolites:
Adenosine triphosphate; Water; ADP; Phosphate

Gene Ontology:
Cellular component: nucleus
Molecular function: ATP binding; RNA binding; ATP-dependent helicase activity